Possible integrated mechanism of cell injury and its relationship with microcephaly ZIKV-induced and cell death
PMC6750865

Possible Homo sapiens genes, matched automatically to the figure's text: MTOR, AKT1, AIM2, NLRP3, IL33, ZBP1, RIPK1, RIPK3, ATF6, IRF1, BAX
